Compound: ent-6beta-Hydroxybuphanisine
KEGG compound C12191

[Properties]
- Formula: C17H19NO4
- Exact mass: 301.1314
- Mol weight: 301.3371

[Cross-references]
- PubChem: 14337
- ChEBI: 32343
- NIKKAJI: J2.781.305D
